Inactivation of PPARγ leads to Increase, Transforming growth factor-beta signaling
Key event relationship 1353, AOP-Wiki
Upstream event: Inactivation of PPARγ
Downstream event: Increase, Transforming growth factor-beta signaling

Part of:
- Peroxisome proliferator-activated receptors γ inactivation leading to lung fibrosis (AOP 206)